Pathway figure: Acute phase response (APR) is central to the FL induced response in skin, brain, and liver of all three model organisms
Paper: Fluorescent Light Incites a Conserved Immune and Inflammatory Genetic Response within Vertebrate Organs (Danio rerio, Oryzias latipes and Mus musculus). Mikki Boswell, et al. Genes (Basel). 2019 Apr;10(4):271. PMC6523474, F2
Possible Homo sapiens genes, matched automatically to the figure's text: TREM1, MIF, NANOG, HMGB1, FLT3, ILK, POR, ECSIT, MTOR, NGF, CNTF, CD28, CXCR4, OSM, TEC, TTR, AGT, HAMP, HP

Caption: The acute phase response (APR) is central to the FL induced response in skin, brain, and liver of all three model organisms. Four main regulators (IL1B, TNF, OSM, and IL-6) are central to this response (top of pathway in dark orange). The expression of these regulators controls four major signaling cascades, the MEK/MKK cascade (dark blue), the NFkβ cascade (green), the JAK/STAT cascade (purple), and the Ras/Raf cascade (light blue). The pathways from , and that overlap with the APR (designated AP in each table) all fall into one of these signaling cascades under the control of one of the four primary regulators (Table on the right). The products following the APR are highlighted in light orange and each helps induce an inflammatory and/or immune response in the organism. Pathways in the table on the right are in red font if they are up-modulated and green font if they are down-modulated. Pathways labeled by an * are in the mouse liver as well as other organs tested. The color indicated for these pathways follows the primary response and is; therefore, opposite in the mouse liver.
